rhamnogalacturonan type I degradation I

Organisms with evidence: not recorded in this copy
Source: MetaCyc

Identifier: PWY-6769
Pathway class: Glycan Pathways; Rhamnogalacturonan Type I Degradation
Expected taxonomic range: Bacteria; Fungi

Steps:
1. a rhamnogalacturonan type I => D-galacturonate + L-rhamnopyranose + D-galactopyranose + L-arabinofuranose (RXN-19759)
   no enzyme is linked to this step in the database
